NDUFB8: pathway-derived functional interactions
Reactome functional interaction network. Organism: Homo sapiens.

- NDUFB8 is acted on by [activation] COQ10A, COQ10B, DMAC1, DMAC2, LYRM2, NDUFAF8, PYURF.
- NDUFB8 is acted on by [catalysis] PITRM1, PMPCA, PMPCB.
- NDUFB8 is functionally linked, without direction, to [same complex, shared input] ACAD9, COA1, DNAJC19, ECSIT, GRPEL1, GRPEL2, HSPA9, MT-ND1, MT-ND2, MT-ND3, MT-ND4, MT-ND5, MT-ND6, NDUFA12, NDUFA9, NDUFAF1, NDUFAF2, NDUFAF3, NDUFAF4, NDUFAF5, NDUFAF6, NDUFAF7, NDUFB6, NDUFS1, NDUFS2, NDUFS3, NDUFS4, NDUFS5, NDUFS6, NDUFS7, NDUFS8, NDUFV1, NDUFV2, NDUFV3, PAM16, TIMM17A, TIMM17B, TIMM21, TIMM23, TIMM44, TIMM50, TIMMDC1, TMEM126B, TMEM186.
- NDUFB8 is functionally linked, without direction, to [same complex] NDUFA1, NDUFA10, NDUFA11, NDUFA13, NDUFA2, NDUFA3, NDUFA5, NDUFA6, NDUFA7, NDUFA8, NDUFAB1, NDUFB1, NDUFB10, NDUFB11, NDUFB2, NDUFB3, NDUFB4, NDUFB5, NDUFB7, NDUFB9, NDUFC1, NDUFC2.